Organism: Pseudomonas aeruginosa PAO1
Location: Cytoplasmic Membrane
General function: FtsZ-dependent cytokinesis, cell cycle, peptidoglycan biosynthetic process, cell division

Protein: cell division protein FtsW (ftsW, PA4413)